RAC2: pathway-derived functional interactions
Reactome functional interaction network. Organism: Homo sapiens.

- RAC2 is acted on by [activation, catalysis] DOCK2.
- RAC2 is acted on by [activation] ELMO1, IL1RAP, IL1RL1, IL33, IRAK1, IRAK4, MYD88, TRAF6.
- RAC2 is acted on by [catalysis] ABR, ARHGAP1, ARHGAP26, ARHGAP35, BCR, DEF6, MCF2, PREX1, TIAM1, TRIO.
- RAC2 is functionally linked, without direction, to [activation, catalysis, inhibition] VAV1, VAV2, VAV3.
- RAC2 is functionally linked, without direction, to [same complex, same reaction, shared input] CYBA, CYBB, NCF1, NCF2, NCF4, S100A8, S100A9.
- RAC2 is functionally linked, without direction, to [same complex, shared input] ARHGDIA, GARRE1, IQGAP1, PAK1, PAK4, PIK3CA, PIK3R1, PLD2.